Compound: Angoline
KEGG compound C09336

## Properties
  Formula: C22H21NO5
  Exact mass: 379.142
  Mol weight: 379.4058

## Cross-references
  CAS: 21080-31-9
  PubChem: 11527
  ChEBI: 2721
  KNApSAcK: C00001804
  3DMET: B05351
  NIKKAJI: J92.909C
